Organism: Homo sapiens

Regulation collected from pathway and interaction resources:
1. MAPK8 (Mitogen-activated protein kinase 8) acts on [this gene product] [PhosphoSite; PMID 28011284]
2. PIM1 (Serine/threonine-protein kinase pim-1) acts on [this gene product] [HPRD, Lit-BM-17, PhosphoPoint, Wang; PMID 9809063]
3. Signalling regulators without a cited paper, each activates [this gene product]: BMX [Wang]; MAPKAPK5 [PhosphoNetworks, Wang]
4. NFKB1 complex induces transcription of [this gene product] [ExTRI, TRRUST; PMID 20363924, 23160072]
5. NFKB1+NFKB2 complex induces transcription of [this gene product] [ExTRI, TRRUST; PMID 20363924, 23160072]
6. NFKB1+REL complex induces transcription of [this gene product] [ExTRI, TRRUST; PMID 20363924, 23160072]
7. NFKB1+RELA complex induces transcription of [this gene product] [ExTRI, TRRUST; PMID 20363924, 23160072]
8. NFKB1+RELB complex induces transcription of [this gene product] [ExTRI, TRRUST; PMID 20363924, 23160072]
9. NFKB2 complex induces transcription of [this gene product] [ExTRI, TRRUST; PMID 20363924, 23160072]
10. NFKB2+REL complex induces transcription of [this gene product] [ExTRI, TRRUST; PMID 20363924, 23160072]
11. NFKB2+RELA complex induces transcription of [this gene product] [ExTRI, TRRUST; PMID 20363924, 23160072]
12. NFKB2+RELB complex induces transcription of [this gene product] [ExTRI, TRRUST; PMID 20363924, 23160072]
13. REL complex induces transcription of [this gene product] [ExTRI, TRRUST; PMID 20363924, 23160072]
14. RELA complex induces transcription of [this gene product] [ExTRI, TRRUST; PMID 20363924, 23160072]
15. RELA+RELB complex induces transcription of [this gene product] [ExTRI, TRRUST; PMID 20363924, 23160072]
16. RELB complex induces transcription of [this gene product] [ExTRI, TRRUST; PMID 20363924, 23160072]
17. REL+RELA complex induces transcription of [this gene product] [ExTRI, TRRUST; PMID 20363924, 23160072]
18. REL+RELB complex induces transcription of [this gene product] [ExTRI, TRRUST; PMID 20363924, 23160072]
19. FOXP3 (Forkhead box protein P3) regulates transcription of [this gene product] [HTRIdb; PMID 20554955]
20. NFKB2 (Nuclear factor NF-kappa-B p100 subunit) induces transcription of [this gene product] [ReMap, TRRUST, DoRothEA confidence A; PMID 20363924]
21. SREBF1 (Sterol regulatory element-binding protein 1) represses transcription of [this gene product] [SIGNOR; PMID 29296233]
22. SREBF2 (Sterol regulatory element-binding protein 2) induces transcription of [this gene product] [SIGNOR; PMID 29296233]
23. hsa-miR-184 targets the mRNA of [this gene product] [miRTarBase; PMID 25216670]
24. hsa-miR-296 targets the mRNA of [this gene product] [miRTarBase; PMID 33652459]
25. hsa-miR-361-5p targets the mRNA of [this gene product] [miRTarBase; PMID 25965817]
26. Phosphorylation at Thr103 by MAPK8 [PhosphoSite]
27. Binding partners, no direction known: CREBBP [HPRD, NetPath, Wang; PMID 15695802]; MTDH [HINT, IntAct; PMID 24981741, 25242325, 33961781, 34591612]; MYB [HPRD, Lit-BM-17, Wang; PMID 8756344, 9809063]; PIWIL1 [DIP, IntAct; PMID 20937909]; RBPJ [BioGRID, HINT, HPRD, Lit-BM-17; PMID 9874765, 10644367, 7651391]; [this gene product] [HINT, NetPath; PMID 20937909, 25242325, 35121987, 15695802]

Intercellular roles and location: intracellular
NetPath pathways: Interleukin-4 (IL-4); Tumor necrosis factor (TNF) alpha

Target: SND1
Identifier: Q7KZF4
Protein name: Staphylococcal nuclease domain-containing protein 1